TAT protein (gene TAT, UniProt A6H7B2, BMDBP01361)

Organism: Bos taurus
Type: enzyme
General function: Amino acid transport and metabolism

Associated metabolites
Pyridoxal 5'-phosphate